MYB: pathway-derived functional interactions
Reactome functional interaction network. Organism: Homo sapiens.

MYB acts on [activation, inhibition, same complex, same reaction, shared input] GATA1.
MYB acts on [activation, same complex, shared input] MAF, NCOR1, SIN3A, SKI, TRIM28.
MYB acts on [expression control] ANPEP, CD4, CDK1, CLN5, DHRS2, MAT2A, MYC, NOL3, NRAS, RAG2, SIM2, TRHR, TSC22D3.
MYB acts on and is inhibited (-) by [activation, inhibition] ZFPM1.
MYB inhibits (-) [inhibition, same reaction] CEBPD, SMARCA2.
MYB inhibits (-) and is acted on by [activation, expression control, inhibition, same complex, shared input] EP300.
MYB inhibits (-) and is acted on by [activation, inhibition, same complex, same reaction, shared input] SPI1.
MYB inhibits (-) and is acted on by [activation, inhibition, same complex, shared input] CREBBP.
MYB inhibits (-) and is acted on by [activation, inhibition, same reaction] CEBPB, ETS2.
MYB inhibits (-) and is acted on by [activation, inhibition] ETS1, STAT6.
MYB is acted on by [activation, same complex, shared input] MYOD1.
MYB is acted on by [activation] NLK, PIAS3, UBE2I.
MYB is acted on by [expression control] FOSL2, FOXA1, FOXA2, HNF4A, HNF4G, JUND, MAFK.
MYB is functionally linked, without direction, to [expression control, inhibition, same reaction] CEBPA.
MYB is functionally linked, without direction, to [same complex, same reaction, shared input] LEF1.
MYB is functionally linked, without direction, to [same complex, shared input] CCND1, CDK6, FLI1, GATA2, HES1, PAX5, PIM1, POU5F1, PPID, RUNX1, SND1, SOX2, TAL1, TFAP2A, TFAP2C, TP53.
MYB is functionally linked, without direction, to [same complex] CBFB, GATA3, LDB1, LMO1, LMO2, TCF12, TCF3.
MYB is functionally linked, without direction, to [same reaction] BMP4, CTNNB1, FGF4, SP1, WNT3A, ZFHX3.